Reactions and enzymes of one metabolic pathway
1. 2-aminoprop-2-enoate = 2-iminopropanoate
   enzyme:  (EC SPONTANEOUS); tryptophanase (EC 4.1.99.1) [Escherichia coli K-12 tnaA]; tyrosine phenol-lyase (EC 4.1.99.2); L-serine ammonia-lyase (EC 4.3.1.17) [Homo sapiens SDS, SDSL, SRR; Mus musculus Sds, Sdsl, Srr; Saccharomyces cerevisiae S288C CHA1, SDL1, YIL168W; Escherichia coli K-12 sdaA, sdaB, tdcB, tdcG; Arabidopsis thaliana SR; Bacillus subtilis subsp. subtilis str. 168 sdaAA, sdaAB]; cysteine-S-conjugate beta-lyase (EC 4.4.1.13) [Homo sapiens KYAT1, KYAT3; Mus musculus Kyat1, Kyat3; Saccharomyces cerevisiae S288C IRC7, STR3; Escherichia coli K-12 malY, metC; Arabidopsis thaliana At3g57050; Bacillus subtilis subsp. subtilis str. 168 patB, metC]; L-cysteate sulfo-lyase (EC 4.4.1.25); L-cysteine desulfidase (EC 4.4.1.28) [Escherichia coli K-12 metC; Arabidopsis thaliana LCD]; L-cystine beta-lyase (EC 4.4.1.35) [Arabidopsis thaliana CORI3]
   note: natural substrates
   ids: MetaCyc RXN-15124; BRENDA BR50834
2. L-Tryptophan <=> Indole + Dehydroalanine
   enzyme: no enzyme assigned; tryptophanase (EC 4.1.99.1) [Escherichia coli K-12 tnaA]
   note: natural substrates
   ids: MetaCyc RXN-15578
3. 2-iminopropanoate + H2O = pyruvate + NH3
   enzyme: 2-iminobutanoate/2-iminopropanoate deaminase (EC 3.5.99.10) [Homo sapiens RIDA; Mus musculus Rida; Escherichia coli K-12 ridA; Arabidopsis thaliana RIDA; Bacillus subtilis subsp. subtilis str. 168 ridA]; tryptophanase (EC 4.1.99.1) [Escherichia coli K-12 tnaA]; tyrosine phenol-lyase (EC 4.1.99.2); L-serine ammonia-lyase (EC 4.3.1.17) [Homo sapiens SDS, SDSL, SRR; Mus musculus Sds, Sdsl, Srr; Saccharomyces cerevisiae S288C CHA1, SDL1, YIL168W; Escherichia coli K-12 sdaA, sdaB, tdcB, tdcG; Arabidopsis thaliana SR; Bacillus subtilis subsp. subtilis str. 168 sdaAA, sdaAB]; cysteine-S-conjugate beta-lyase (EC 4.4.1.13) [Homo sapiens KYAT1, KYAT3; Mus musculus Kyat1, Kyat3; Saccharomyces cerevisiae S288C IRC7, STR3; Escherichia coli K-12 malY, metC; Arabidopsis thaliana At3g57050; Bacillus subtilis subsp. subtilis str. 168 patB, metC]; L-cysteate sulfo-lyase (EC 4.4.1.25); L-cysteine desulfidase (EC 4.4.1.28) [Escherichia coli K-12 metC; Arabidopsis thaliana LCD]; L-cystine beta-lyase (EC 4.4.1.35) [Arabidopsis thaliana CORI3]
   note: natural substrates
   ids: MetaCyc RXN-15127; BRENDA BR50835
Gene names in square brackets are Swiss-Prot proteins with that EC number.

Pathway: L-tryptophan degradation II (via pyruvate) (MetaCyc pathway; reactions matched in BKMS-react)